Pathway figure: Neutrophil signaling during resolution of inflammation
Paper: Neutrophil Signaling during Myocardial Infarction Wound Repair. Michael J. Daseke, et al. Cell Signal. ;77:109816-109816. PMC7718402, F6
Text mining of the figure suggests these Homo sapiens genes: FAS, FADD, BAX

Caption: Neutrophil apoptosis occurs through and intrinsic and extrinsic pathways. Intrinsic stimuli cause Bax to dissociate from anti-apoptotic Bcl-2, Bcl-x, or Mcl-1. Activated Bax stimulates cytochrome c release from mitochondria. Cytochrome c forms a complex with apoptotic protease activating factor 1 (APAF1) forming the apoptosome. The apoptosome activates caspase-9 which in turn activates caspase-3, the effector of neutrophil apoptosis. The extrinsic pathway is dependent on binding of external signals such as FAS ligand. Neutrophils bind FAS ligand through the FAS receptor. FAS receptor activation leads to procaspase-8 aggregation at the site of the receptor. Aggregation of procaspase-8 around lipid rafts in the membrane form (death-inducing signaling complex) DISC. DISC leads to autocrine cleavage of caspase-8. Caspase-8 activates caspase-3 inducing apoptosis. Created with BioRender.com
